PIN4 (SGD:S000000147)
GO-CAM causal activity model. Organism: Saccharomyces cerevisiae S288C.

Annotated activities:
- PIN4 has mRNA binding [PMID 23222640]
- PIN4 acts in G2/M transition of mitotic cell cycle [PMID 15024067]
- PIN4 acts in DNA damage checkpoint signaling [PMID 15024067]
Other statements:
- PIN4 (located in cytoplasm) [PMID 14562095]